Clofibrate
Oncorhynchus mykiss, Comparative Toxicogenomics Database, MeSH D002994

Clofibrate results in increased expression of mRNA:
- CYP2K5 (PMID 18709148)
- UBB (PMID 21984479)

Clofibrate results in decreased expression of mRNA:
- CYP1A (PMID 18709148)

Interactions in context:
- Clofibrate inhibits the reaction [Estradiol results in increased expression of ZP2.3 mRNA] (PMID 24880017)
